ARNT (aryl hydrocarbon receptor nuclear translocator)
Homo sapiens, TRRUST v2

Content: regulatory links found by sentence-based text mining and checked by hand

Activated targets (5):
- EPO (erythropoietin): PMID 8663540
- CYP1A1 (cytochrome P450 family 1 subfamily A member 1): PMID 22387692, 12376470, 19255421, 19376845, 8631128
- CA9 (carbonic anhydrase 9): PMID 22387692
- HIF1A (hypoxia inducible factor 1 subunit alpha): PMID 14764593
- CYP1B1 (cytochrome P450 family 1 subfamily B member 1): PMID 16115918, 19287966, 12376470, 19255421, 19376845, 21742528, 24299737

Repressed targets (4):
- FOS (Fos proto-oncogene, AP-1 transcription factor subunit): PMID 21544813
- CCNE1 (cyclin E1): PMID 21544813
- CDK2 (cyclin dependent kinase 2): PMID 21544813
- JUN (Jun proto-oncogene, AP-1 transcription factor subunit): PMID 21544813

Targets, direction not stated (11):
- UGT1A6 (UDP glucuronosyltransferase family 1 member A6): PMID 20854796
- ESR1 (estrogen receptor 1): PMID 17991765
- CTSD (cathepsin D): PMID 9611253
- GAD1 (glutamate decarboxylase 1): PMID 18335162
- VEGFA (vascular endothelial growth factor A): PMID 16774940, 19020709
- AHR (aryl hydrocarbon receptor): PMID 18540824
- BRCA1 (BRCA1 DNA repair associated): PMID 16567799
- EGLN2 (egl-9 family hypoxia inducible factor 2): PMID 15178343
- RELB (RELB proto-oncogene, NF-kB subunit): PMID 17900530
- BHLHE40 (basic helix-loop-helix family member e40): PMID 12354771
- MFSD2A (MFSD2 lysolipid transporter A, lysophospholipid): PMID 21736709
